Reactions of EC class 6.3.1 outside named pathways (BKMS-react)

- beta-citrylglutamate synthase (EC 6.3.1.17): ATP + citrate + L-glutamate = ADP + phosphate + N-citryl-L-glutamate
   note: natural substrates
   ids: MetaCyc RXN-15266; BRENDA BR50904
- aspartate-ammonia ligase (ADP-forming) (EC 6.3.1.4): ATP + L-aspartate + NH3 = ADP + phosphate + L-asparagine
   note: natural substrates
   ids: KEGG R00482; MetaCyc 6.3.1.4-RXN; BRENDA BR95
- glutamine synthetase (EC 6.3.1.2); glutamate-ethylamine ligase (EC 6.3.1.6): ATP + L-glutamate + ethylamine = ADP + phosphate + N5-ethyl-L-glutamine
   note: natural substrates
   ids: KEGG R02929; MetaCyc RXN-12905; SABIO-RK 2788; BRENDA BR97
- lipoate-protein ligase (EC 6.3.1.20): ATP + (R)-lipoate + a [lipoyl-carrier protein]-L-lysine = a [lipoyl-carrier protein]-N6-(lipoyl)lysine + AMP + diphosphate
   note: natural substrates, protein
   ids: MetaCyc RXN-17127; BRENDA BR48679,BS398781
- D-aspartate ligase (EC 6.3.1.12): ATP + D-aspartate + [beta-GlcNAc-(1->4)-Mur2Ac(oyl-L-Ala-gamma-D-Glu-L-Lys-D-Ala-D-Ala)]n = [beta-GlcNAc-(1->4)-Mur2Ac(oyl-L-Ala-gamma-D-Glu-6-N-(beta-D-Asp)-L-Lys-D-Ala-D-Ala)]n + ADP + phosphate
   note: natural substrates, polymer
   ids: BRENDA BR48776
- prokaryotic ubiquitin-like protein ligase (EC 6.3.1.19): ATP + Prokaryotic ubiquitin-like protein + Protein lysine <=> ADP + Orthophosphate + Pupylated protein
   note: natural substrates, protein
   ids: BRENDA BR51255
- lipoate-protein ligase (EC 6.3.1.20): ATP + Octanoic acid + Lipoyl-carrier protein E2 <=> [Lipoyl-carrier protein E2]-N6-octanoyl-L-lysine + AMP + Diphosphate
   note: natural substrates, protein
   ids: 
- lipoate-protein ligase (EC 6.3.1.20): ATP + (R)-Lipoate + Glycine cleavage system H <=> Lipoylprotein + AMP + Diphosphate
   note: natural substrates, protein
   ids: 
- lipoate-protein ligase (EC 6.3.1.20): ATP + (R)-Lipoate + Lipoyl-carrier protein E2 <=> Enzyme N6-(lipoyl)lysine + AMP + Diphosphate
   note: natural substrates, protein
   ids: 
- D-aspartate ligase (EC 6.3.1.12): Und-PP-[beta-D-GlcNAc-(1->4)]-MurNAc-L-Ala-gamma-D-Glu-L-Lys-D-Ala-D-Ala + D-aspartate + ATP = H+ + Und-PP-[beta-D-GlcNAc-(1rarr4)]-MurNAc-L-Ala-gamma-D-Glu-(6-N-beta-D-Asp)-L-Lys-D-Ala-D-Ala + ADP + phosphate
   note: natural substrates
   ids: MetaCyc 6.3.1.12-RXN
-  (EC 6.3.1): 2-amino-3-hydroxycyclopent-2-enone + (2E,4E,6E)-oct-2,4,6-trienoate + ATP = 2,4,6-octatrienyl-2-amino-3-hydroxycyclopent-2-enone + AMP + diphosphate
   note: This reaction shows a condensation step that is proposed to incorporate |FRAME: CPD-16935| into the polyketide chain of the natural product |FRAME: CPD-16932| which constitutes the final chain termination step. The reaction was experimentally demonstrated using the synthetic partial polyenoate scaffold |FRAME: CPD-16939| which was derived from the structure of |FRAME: CPD-16932| |CITS: [20394362]|. See pathway |FRAME: PWY-7536|.; natural substrates
   ids: MetaCyc RXN-15717
- lipoate-protein ligase (EC 6.3.1.20): [glycine cleavage system lipoyl-carrier protein]-L-lysine + ATP + (R)-lipoate = AMP + diphosphate + [glycine-cleavage complex H protein] N6-[(R)-lipoyl]-L-lysine + H+
   note: natural substrates, protein
   ids: MetaCyc RXN0-1141
-  (EC 6.3.1): [elongation-Factor-P]-L-lysine + (R)-beta-lysine + ATP = [elongation-Factor-P]-N6-(beta-lysyl)-L-lysine + AMP + diphosphate + H+
   note: natural substrates
   ids: MetaCyc RXN0-6531
- glutathionylspermidine synthase (EC 6.3.1.8); trypanothione synthase (EC 6.3.1.9): 2 glutathione + spermidine + 2 ATP = N1,N8-bis(glutathionyl)spermidine + 2 ADP + 2 phosphate
   note: natural substrates
   ids: BRENDA BS378685
- glutamine synthetase (EC 6.3.1.2): 2 ATP + 2 L-glutamate + 2 NH3 = 2 ADP + 2 phosphate + D-glutamine + D-isoglutamine
   note: natural substrates
   ids: BRENDA BS398774
- trypanothione synthase (EC 6.3.1.9): glutathione + spermidine + ATP = N1-glutathionylspermidine + N8-glutathionylspermidine + ADP + phosphate
   note: natural substrates
   ids: BRENDA BS427453
- prokaryotic ubiquitin-like protein ligase (EC 6.3.1.19): ATP + [prokaryotic ubiquitin-like protein]-L-glutamate + [proteasome-interacting ATPase]-L-lysine = ADP + phosphate + N6-([prokaryotic ubiquitin-like protein]-gamma-L-glutamyl)-[proteasome-interacting ATPase]-L-lysine
   note: natural substrates, protein
   ids: BRENDA BS429200
- prokaryotic ubiquitin-like protein ligase (EC 6.3.1.19): ATP + [prokaryotic ubiquitin-like protein]-L-glutamate + [protein]-L-lysine = ADP + phosphate + N6-[[prokaryotic ubiquitin-like protein]-L-glutamate]-[[protein]-L-lysine]
   note: natural substrates, protein
   ids: BRENDA BS429202
- lipoate-protein ligase (EC 6.3.1.20): lipoic acid + ATP + apoprotein = diphosphate + AMP + N6-(lipoyl)-lysine
   note: natural substrates
   ids: BRENDA BS398931
- lipoate-protein ligase (EC 6.3.1.20): lipoyl-AMP + [GLDH1 protein]-L-lysine = [GLDH1 protein]-N6-(lipoyl)lysine + AMP
   note: natural substrates
   ids: BRENDA BS434687